Left side:
- testosterone: CHEBI:17347; formula C19H28O2, charge 0; SMILES C[C@]12CC[C@H]3[C@@H](CCC4=CC(=O)CC[C@@]43C)[C@@H]1CC[C@@H]2O
- reduced [NADPH--hemoprotein reductase]: GENERIC:11964; reactive part FMNH2 (CHEBI:57618)
- O2 [dioxygen]: CHEBI:15379; formula O2, charge 0; SMILES O=O
Right side:
- 15alpha,17beta-dihydroxyandrost-4-en-3-one [15α-hydroxytestosterone]: CHEBI:34161; formula C19H28O3, charge 0; SMILES C[C@]12CC[C@H]3[C@@H](CCC4=CC(=O)CC[C@@]43C)[C@@H]1[C@@H](O)C[C@@H]2O
- oxidized [NADPH--hemoprotein reductase]: GENERIC:11965; reactive part FMN (CHEBI:58210)
- H2O [water]: CHEBI:15377; formula H2O, charge 0; SMILES O
- H(+) [hydron]: CHEBI:15378; formula H, charge 1; SMILES [H+]
Reaction SMILES (left to right): [H][C@@]12CCC3=CC(=O)CC[C@]3(C)[C@@]1([H])CC[C@]1(C)[C@@H](O)CC[C@@]21[H].CC1=C(C)C=C2C(=C1)NC1=C(NC(=O)NC1=O)N2C[C@H](O)[C@H](O)[C@H](O)COP(=O)([O-])[O-].O=O>>[H][C@]12CC[C@]3(C)[C@@H](O)C[C@H](O)[C@@]3([H])[C@]1([H])CCC1=CC(=O)CC[C@@]12C.CC1=C(C)C=C2C(=C1)/N=C1/C(=O)[N-]C(=O)N=C1N2C[C@H](O)[C@H](O)[C@H](O)COP(=O)([O-])[O-].[H]O[H].[H+]
Status: approved, chemically balanced.

Literature: PMID:2703500, PMID:6420405

These participants make up RHEA:83131: testosterone + reduced [NADPH--hemoprotein reductase] + O2 = 15alpha,17beta-dihydroxyandrost-4-en-3-one + oxidized [NADPH--hemoprotein reductase] + H2O + H(+)
Gene Ontology function: GO:0008388 steroid 15-alpha-hydroxylase activity
Specific form of: a steroid + reduced [NADPH--hemoprotein reductase] + O2 = a 15alpha-hydroxy steroid + oxidized [NADPH--hemoprotein reductase] + H2O + H(+) (RHEA:83179)
